Vibrio Core Oligosaccharide Biosynthesis (SEED subsystem)

Functional roles, each with the reactions it catalyses.

Lipid IVA 3-deoxy-D-manno-octulosonic acid transferase (EC 2.4.99.12) [often with (EC 2.4.99.13) also]
  CMP-KDO + Lipid IV(A) => CMP + H+ + KDO-lipid IV(A) (rxn03182)
  CMP-KDO + KDO-lipid IV(A) => CMP + H+ + kdo2-lipid iva (rxn03439)
ADP-L-glycero-D-manno-heptose-6-epimerase (EC 5.1.3.20)
  ADP-D-glycero-D-manno-heptose <=> ADP-L-glycero-D-manno-heptose (rxn03511)
Lipopolysaccharide heptosyltransferase I (EC 2.4.1.-)
  kdo2-lipid a + ADP-L-glycero-D-manno-heptose <=> ADP + H+ + heptosyl-kdo2-lipidA (rxn08710)
ADP-heptose--lipooligosaccharide heptosyltransferase II (EC 2.4.1.-)
  ADP-L-glycero-D-manno-heptose + heptosyl-kdo2-lipidA <=> ADP + H+ + heptosyl-heptosyl-kdo2-lipidA (rxn08711)

Class: Cell Wall and Capsule > Gram-Negative cell wall components